Organism: Homo sapiens (Human)

Sub-pathway: zymosterol from lanosterol
Step 1 of 6: Lanosterol 14-alpha demethylase, gene CYP51A1, UniProt Q16850, EC 1.14.14.154
  a 14alpha-methyl steroid + 3 reduced [NADPH--hemoprotein reductase] + 3 O2 => a Delta(14) steroid + formate + 3 oxidized [NADPH--hemoprotein reductase] + 4 H2O + 4 H(+) [RHEA:54028] PMID:20149798, PMID:8619637, PMID:9559662
  lanosterol + 3 reduced [NADPH--hemoprotein reductase] + 3 O2 => 4,4-dimethyl-5alpha-cholesta-8,14,24-trien-3beta-ol + formate + 3 oxidized [NADPH--hemoprotein reductase] + 4 H2O + 4 H(+) [RHEA:25286] PMID:20149798, PMID:9559662
  24,25-dihydrolanosterol + 3 reduced [NADPH--hemoprotein reductase] + 3 O2 => 4,4-dimethyl-8,14-cholestadien-3beta-ol + formate + 3 oxidized [NADPH--hemoprotein reductase] + 4 H2O + 4 H(+) [RHEA:45960] PMID:8619637, PMID:9559662
  a 14alpha-methyl steroid + reduced [NADPH--hemoprotein reductase] + O2 => a 14alpha-hydroxymethyl steroid + oxidized [NADPH--hemoprotein reductase] + H2O + H(+) [RHEA:68060]
  a 14alpha-hydroxymethyl steroid + reduced [NADPH--hemoprotein reductase] + O2 => a 14alpha-formyl steroid + oxidized [NADPH--hemoprotein reductase] + 2 H2O + H(+) [RHEA:68064]
  a 14alpha-formyl steroid + reduced [NADPH--hemoprotein reductase] + O2 => a Delta(14) steroid + formate + oxidized [NADPH--hemoprotein reductase] + H2O + 2 H(+) [RHEA:68068]
  lanosterol + reduced [NADPH--hemoprotein reductase] + O2 => 32-hydroxylanosterol + oxidized [NADPH--hemoprotein reductase] + H2O + H(+) [RHEA:75103]
  32-hydroxylanosterol + reduced [NADPH--hemoprotein reductase] + O2 => 32-oxolanosterol + oxidized [NADPH--hemoprotein reductase] + 2 H2O + H(+) [RHEA:75107]
  32-oxolanosterol + reduced [NADPH--hemoprotein reductase] + O2 => 4,4-dimethyl-5alpha-cholesta-8,14,24-trien-3beta-ol + formate + oxidized [NADPH--hemoprotein reductase] + H2O + 2 H(+) [RHEA:75111]
  24,25-dihydrolanosterol + reduced [NADPH--hemoprotein reductase] + O2 => 32-hydroxy-24,25-dihydrolanosterol + oxidized [NADPH--hemoprotein reductase] + H2O + H(+) [RHEA:75079]
  32-hydroxy-24,25-dihydrolanosterol + reduced [NADPH--hemoprotein reductase] + O2 => 32-oxo-24,25-dihydrolanosterol + oxidized [NADPH--hemoprotein reductase] + 2 H2O + H(+) [RHEA:75087]
  32-oxo-24,25-dihydrolanosterol + reduced [NADPH--hemoprotein reductase] + O2 => 4,4-dimethyl-8,14-cholestadien-3beta-ol + formate + oxidized [NADPH--hemoprotein reductase] + H2O + 2 H(+) [RHEA:75083]
  Cofactors: heme
  Regulation: Inhibited by azalanstat. Inhibited by azole antifungal agents ketoconazole, itraconazole and fluconazole.
  Location: Endoplasmic reticulum membrane; Single-pass membrane protein. Microsome membrane; Single-pass membrane protein
  Evidence for the pathway: curator inference (PMID:8619637)
Step 3 of 6: Methylsterol monooxygenase 1, gene MSMO1, UniProt Q15800, EC 1.14.18.9
  4,4-dimethyl-5alpha-cholest-7-en-3beta-ol + 6 Fe(II)-[cytochrome b5] + 3 O2 + 5 H(+) => 4alpha-carboxy-4beta-methyl-5alpha-cholest-7-ene-3beta-ol + 6 Fe(III)-[cytochrome b5] + 4 H2O [RHEA:55220]
  4,4-dimethyl-5alpha-cholesta-8,24-dien-3beta-ol + 6 Fe(II)-[cytochrome b5] + 3 O2 + 5 H(+) => 4beta-methylzymosterol-4alpha-carboxylate + 6 Fe(III)-[cytochrome b5] + 4 H2O [RHEA:55244] PMID:21285510, PMID:28673550, PMID:26114596
  4alpha-methylzymosterol + 6 Fe(II)-[cytochrome b5] + 3 O2 + 5 H(+) => 4alpha-carboxyzymosterol + 6 Fe(III)-[cytochrome b5] + 4 H2O [RHEA:47056] PMID:21285510, PMID:26114596, PMID:28673550
  4alpha-methyl-5alpha-cholest-7-en-3beta-ol + 6 Fe(II)-[cytochrome b5] + 3 O2 + 5 H(+) => 4alpha-carboxy-5alpha-cholest-7-en-3beta-ol + 6 Fe(III)-[cytochrome b5] + 4 H2O [RHEA:62768] PMID:21285510, PMID:28673550
  4,4-dimethyl-5alpha-cholest-8-en-3beta-ol + 6 Fe(II)-[cytochrome b5] + 3 O2 + 5 H(+) => 4alpha-carboxy-4beta-methyl-5alpha-cholest-8-en-3beta-ol + 6 Fe(III)-[cytochrome b5] + 4 H2O [RHEA:62776] PMID:21285510, PMID:28673550
  4alpha-methyl-5alpha-cholest-8-en-3beta-ol + 6 Fe(II)-[cytochrome b5] + 3 O2 + 5 H(+) => 4alpha-carboxy-5alpha-cholest-8-ene-3beta-ol + 6 Fe(III)-[cytochrome b5] + 4 H2O [RHEA:62780] PMID:21285510, PMID:28673550
  1alpha,25-dihydroxy-2beta-(3-hydroxypropoxy)-cholecalciferol + 2 Fe(II)-[cytochrome b5] + O2 + 2 H(+) => 1alpha,25-dihydroxy-2beta-(1,3-dihydroxypropoxy)-cholecalciferol + 2 Fe(III)-[cytochrome b5] + H2O [RHEA:62820] PMID:26038696
  Cofactors: Fe cation
  Location: Endoplasmic reticulum membrane; Multi-pass membrane protein
  Evidence for the pathway: curator inference (PMID:23583456, PMID:26114596)
Step 4 of 6: Sterol-4-alpha-carboxylate 3-dehydrogenase, decarboxylating, gene NSDHL, UniProt Q15738, EC 1.1.1.170
  a 3beta-hydroxysteroid-4alpha-carboxylate + NADP(+) = a 3-oxosteroid + CO2 + NADPH [RHEA:34771]
  a 3beta-hydroxysteroid-4alpha-carboxylate + NAD(+) = a 3-oxosteroid + CO2 + NADH [RHEA:34775]
  4alpha-carboxyzymosterol + NADP(+) => zymosterone + CO2 + NADPH [RHEA:33455]
  4alpha-carboxy-4beta-methyl-5alpha-cholest-8-en-3beta-ol + NADP(+) => 4alpha-methyl-5alpha-cholest-8-en-3-one + CO2 + NADPH [RHEA:46828]
  4alpha-carboxy-5alpha-cholest-8-ene-3beta-ol + NADP(+) => 5alpha-cholest-8-en-3-one + CO2 + NADPH [RHEA:46848]
  4beta-methylzymosterol-4alpha-carboxylate + NADP(+) => 3-dehydro-4-methylzymosterol + CO2 + NADPH [RHEA:33447]
  4beta-methylzymosterol-4alpha-carboxylate + NAD(+) => 3-dehydro-4-methylzymosterol + CO2 + NADH [RHEA:47160]
  4alpha-carboxy-5alpha-cholest-8-ene-3beta-ol + NAD(+) => 5alpha-cholest-8-en-3-one + CO2 + NADH [RHEA:47172]
  4alpha-carboxy-4beta-methyl-5alpha-cholest-8-en-3beta-ol + NAD(+) => 4alpha-methyl-5alpha-cholest-8-en-3-one + CO2 + NADH [RHEA:47168]
  4alpha-carboxyzymosterol + NAD(+) => zymosterone + CO2 + NADH [RHEA:47164]
  Location: Endoplasmic reticulum membrane; Single-pass membrane protein. Lipid droplet
  Function: Catalyzes the NAD(P)(+)-dependent oxidative decarboxylation of the C4 methyl groups of 4-alpha-carboxysterols in post-squalene cholesterol biosynthesis (By similarity). Also plays a role in the regulation of the endocytic trafficking of EGFR (By similarity).
Step 5 of 6: 3-keto-steroid reductase/17-beta-hydroxysteroid dehydrogenase 7, gene HSD17B7, UniProt P56937, EC 1.1.1.270, 1.1.1.210, 1.1.1.62
  estrone + NADPH + H(+) => 17beta-estradiol + NADP(+) [RHEA:24616] PMID:12574203, PMID:12732193, PMID:19772289
  a 3-oxosteroid + NADPH + H(+) => a 3beta-hydroxysteroid + NADP(+) [RHEA:34787] PMID:12829805, PMID:20659585
  3-dehydro-4alpha-methylzymosterol + NADPH + H(+) => 4alpha-methylzymosterol + NADP(+) [RHEA:36379] PMID:20659585
  zymosterone + NADPH + H(+) => zymosterol + NADP(+) [RHEA:33459] PMID:11165030, PMID:12829805
  4alpha-methyl-5alpha-cholest-8-en-3-one + NADPH + H(+) => 4alpha-methyl-5alpha-cholest-8-en-3beta-ol + NADP(+) [RHEA:46832] PMID:20659585
  4alpha-methyl-5alpha-cholest-7-en-3-one + NADPH + H(+) => 4alpha-methyl-5alpha-cholest-7-en-3beta-ol + NADP(+) [RHEA:18409]
  5alpha-cholest-8-en-3-one + NADPH + H(+) => 5alpha-cholest-8-en-3beta-ol + NADP(+) [RHEA:46852] PMID:11165030
  17beta-hydroxy-5alpha-androstan-3-one + NADPH + H(+) => 5alpha-androstane-3beta,17beta-diol + NADP(+) [RHEA:16297] PMID:12574203, PMID:12732193, PMID:19772289
  progesterone + NADPH + H(+) => 3beta-hydroxypregn-4-ene-20-one + NADP(+) [RHEA:46216] PMID:12574203, PMID:12732193
  Regulation: Estradiol 17-beta-dehydrogenase and dihydrotestosterone oxidoreductase activities are selectively inhibited by 4-methyl-4-aza-5alpha-androstane derivatives, such as 17beta-[(N-Heptyl)methylamino]-4-aza-5r-androstan-3-one and 17beta-(N-Decylformamido)-4-aza-5r-androstan-3-one.
  Location: Endoplasmic reticulum membrane; Single-pass membrane protein
  Function: Bifunctional enzyme involved in steroid-hormone metabolism and cholesterol biosynthesis (PubMed:11165030, PubMed:12574203, PubMed:12732193, PubMed:12829805, PubMed:19772289, PubMed:20659585). Catalyzes the NADP(H)-dependent reduction of estrogens and androgens and regulates the biological potency of these steroids. Converts estrone (E1) to a more potent estrogen, 17beta-estradiol (E2) (PubMed:12574203, PubMed:12732193, PubMed:19772289). Converts dihydrotestosterone (DHT) to its inactive form 5a-androstane-3b,17b-diol (PubMed:12574203, PubMed:12732193, PubMed:19772289). Converts moderately progesterone to 3beta-hydroxypregn-4-ene-20-one, leading to its inactivation (PubMed:12574203, PubMed:12732193). Additionally, participates in the post-squalene cholesterol biosynthesis, as a 3-ketosteroid reductase (PubMed:11165030, PubMed:12829805, PubMed:20659585).
  Function: [Isoform 3]: Does not have enzymatic activities toward E1 and DHT.
  Evidence for the pathway: experimental (PMID:11165030, PMID:12829805)

Pathway: zymosterol biosynthesis (steroid biosynthesis) in Homo sapiens (Human).
